Organism: Vibrio shilonii AK1
Source: RegPrecise 3
Regulator type: RNA regulatory element
Size: 14 genes in 3 operons
Method: comparative genomics reconstruction; positions are relative to the first gene's start codon

Regulated operons:
Operon thiC-thiE-thiF-thiS-thiG-thiH
  Element: TCAATACTTGTCGGA... at -217 (score 78)
  thiC (VSAK1_24309): Thiamin biosynthesis protein ThiC
  thiE (VSAK1_24304): Thiamin-phosphate pyrophosphorylase (EC 2.5.1.3)
  thiF (VSAK1_24299): Sulfur carrier protein adenylyltransferase ThiF
  thiS (VSAK1_24294): Sulfur carrier protein ThiS
  thiG (VSAK1_24289): Thiazole biosynthesis protein ThiG
  thiH (VSAK1_24284): Thiazole biosynthesis protein ThiH
Operon thiD-thiZ-thiX-thiY-tenA
  Element: CTCATTAGTCGGGGA... at -171 (score 71.3)
  thiD (VSAK1_11975): Phosphomethylpyrimidine kinase (EC 2.7.4.7)
  thiZ (VSAK1_11980): Hydroxymethylpyrimidine ABC transporter, ATPase component
  thiX (VSAK1_11985): Hydroxymethylpyrimidine ABC transporter, transmembrane component
  thiY (VSAK1_11990): Hydroxymethylpyrimidine ABC transporter, substrate-binding component
  tenA (VSAK1_11995): Thiaminase II (EC 3.5.99.2)
Operon thiB-thiP-thiQ
  Element: TGTGACTCACGGGGT... at -160 (score 68.3)
  thiB (VSAK1_01889): Thiamin ABC transporter, substrate-binding component
  thiP (VSAK1_01894): Thiamin ABC transporter, transmembrane component
  thiQ (VSAK1_01899): Thiamin ABC transporter, ATPase component

Regulon: TPP regulon
Biological process: Thiamine biosynthesis
Effector: Thiamine pyrophosphate
Regulator family: RF00059
Regulog: TPP - Vibrionales
